MNXR196728: reaction in the MetaNetX namespace

Reaction: elymoclavine aldehyde + NADP(+) + 2 H2O = 2 H(+) + Elymoclavine + O2 + NADPH
Mass and charge balanced.

The same reaction in each source database:
- ModelSEED rxn45863: NADPH + O2 + H+ + Elymoclavine = 2 H2O + NADP + elymoclavine aldehyde
